Equation: bromide + L-tryptophan + NADPH + O2 + 2 H(+) = 5-bromo-L-tryptophan + NADP(+) + 2 H2O
Left side:
- bromide: CHEBI:15858; formula Br, charge -1; SMILES [Br-]
- L-tryptophan [L-tryptophan zwitterion]: CHEBI:57912; formula C11H12N2O2, charge 0; SMILES [NH3+][C@@H](Cc1c[nH]c2ccccc12)C(=O)[O-]
- NADPH [NADPH(4−)]: CHEBI:57783; formula C21H26N7O17P3, charge -4; SMILES NC(=O)C1=CN([C@@H]2O[C@H](COP(=O)([O-])OP(=O)([O-])OC[C@H]3O[C@@H](n4cnc5c(N)ncnc54)[C@H](OP(=O)([O-])[O-])[C@@H]3O)[C@@H](O)[C@H]2O)C=CC1
- O2 [dioxygen]: CHEBI:15379; formula O2, charge 0; SMILES O=O
- 2 x H(+) [hydron]: CHEBI:15378; formula H, charge 1; SMILES [H+]
Right side:
- 5-bromo-L-tryptophan [5-bromo-L-tryptophan zwitterion]: CHEBI:232362; formula C11H11BrN2O2, charge 0; SMILES [NH3+][C@@H](Cc1c[nH]c2ccc(Br)cc12)C(=O)[O-]
- NADP(+) [NADP(3−)]: CHEBI:58349; formula C21H25N7O17P3, charge -3; SMILES NC(=O)c1ccc[n+]([C@@H]2O[C@H](COP(=O)([O-])OP(=O)([O-])OC[C@H]3O[C@@H](n4cnc5c(N)ncnc54)[C@H](OP(=O)([O-])[O-])[C@@H]3O)[C@@H](O)[C@H]2O)c1
- 2 x H2O [water]: CHEBI:15377; formula H2O, charge 0; SMILES O
Reaction SMILES (left to right): [Br-].[NH3+][C@@H](CC1=CNC2=C1C=CC=C2)C(=O)[O-].NC(=O)C1=CN([C@@H]2O[C@H](COP(=O)([O-])OP(=O)([O-])OC[C@H]3O[C@@H](N4C=NC5=C4N=CN=C5N)[C@H](OP(=O)([O-])[O-])[C@@H]3O)[C@@H](O)[C@H]2O)C=CC1.O=O.[H+].[H+]>>[NH3+][C@@H](CC1=CNC2=C1C=C(Br)C=C2)C(=O)[O-].NC(=O)C1=CC=C[N+]([C@@H]2O[C@H](COP(=O)([O-])OP(=O)([O-])OC[C@H]3O[C@@H](N4C=NC5=C4N=CN=C5N)[C@H](OP(=O)([O-])[O-])[C@@H]3O)[C@@H](O)[C@H]2O)=C1.[H]O[H].[H]O[H]
Status: approved, chemically balanced.

Enzymes curated in Swiss-Prot (2 proteins, 2 organisms):
- Aetokthonos hydrillicola (strain Thurmond2011): aetF (A0A861B9Z9; physiological direction left-to-right; experimental; PMID:35142504, PMID:36282507, PMID:38216020)
- Nostoc punctiforme (strain NIES-2108): sktB (A0A367RFA3; physiological direction left-to-right; experimental; PMID:39939147)

Literature: PMID:39308083, PMID:36282507, PMID:38216020, PMID:35142504, PMID:33766860, PMID:37314407

Enzyme classification: EC 1.14.19.82, tryptophan 5-brominase (NADPH)
Cross-references: MetaCyc RXN-25321; KEGG R13631
Rhea entry RHEA:82463.
